L-arginine degradation via AST pathway in Escherichia coli O81 (strain ED1a)

Class: Amino-acid degradation

Sub-pathway: L-glutamate and succinate from L-arginine
Step 1 of 5: Arginine N-succinyltransferase, gene astA (ECED1_1949), UniProt B7MVM6, EC 2.3.1.109
  succinyl-CoA + L-arginine = N(2)-succinyl-L-arginine + CoA + H(+) [RHEA:15185]
  Function: Catalyzes the transfer of succinyl-CoA to arginine to produce N(2)-succinylarginine.
  Evidence for the pathway: by sequence model
Step 2 of 5: N-succinylarginine dihydrolase, gene astB (ECED1_1947), UniProt B7MVM4, EC 3.5.3.23
  N(2)-succinyl-L-arginine + 2 H2O + 2 H(+) = N(2)-succinyl-L-ornithine + 2 NH4(+) + CO2 [RHEA:19533]
  Evidence for the pathway: by sequence model
Step 3 of 5: Succinylornithine transaminase, gene astC (ECED1_1950), UniProt B7MVM7, EC 2.6.1.81
  N(2)-succinyl-L-ornithine + 2-oxoglutarate = N-succinyl-L-glutamate 5-semialdehyde + L-glutamate [RHEA:16953]
  Cofactors: pyridoxal 5'-phosphate
  Evidence for the pathway: by sequence model
Step 4 of 5: N-succinylglutamate 5-semialdehyde dehydrogenase, gene astD (ECED1_1948), UniProt B7MVM5, EC 1.2.1.71
  N-succinyl-L-glutamate 5-semialdehyde + NAD(+) + H2O = N-succinyl-L-glutamate + NADH + 2 H(+) [RHEA:10812]
  Function: Catalyzes the NAD-dependent reduction of succinylglutamate semialdehyde into succinylglutamate.
  Evidence for the pathway: by sequence model
Step 5 of 5: Succinylglutamate desuccinylase, gene astE (ECED1_1946), UniProt B7MVM3, EC 3.5.1.96
  N-succinyl-L-glutamate + H2O = L-glutamate + succinate [RHEA:15169]
  Cofactors: Zn(2+)
  Function: Transforms N(2)-succinylglutamate into succinate and glutamate.
  Evidence for the pathway: by sequence model
